Organism: Homo sapiens
Source: DisGeNet, disease

Members (12):
- EIF2AK1, EPO, G6PD, GCLC, GPI, GSR, HMOX1, IFNA2, ITPA, SLC4A1, SPTB, TPI1

Category: Microangiopathic hemolytic anemia